Type: protein
Organism: Homo sapiens

Curated causal relations that act on it:
1. ULK1 (Serine/threonine-protein kinase ULK1) down-regulates the activity of [this protein] by phosphorylation at Ser63 (HLYGIAGsTNVTGDQ), Ser88 (LVMNMLKsSFATCVL).
  Evidence (PMID 27153534; Homo sapiens, HEK-293 cell; done): Here, we demonstrate that, during deprivation of amino acid and growth factors, ULK1/2 directly phosphorylate key glycolytic enzymes including hexokinase (HK), phosphofructokinase 1 (PFK1), enolase 1 (ENO1), and the gluconeogenic enzyme fructose-1,6-bisphosphatase ([this protein]).Phosphorylation of these enzymes leads to enhanced HK activity to sustain glucose uptake but reduced activity of [this protein] to block the gluconeogenic route and reduced activity of PFK1 and ENO1 to moderate drop of glucose-6-phosphate and to repartition more carbon flux to pentose phosphate pathway (PPP), maintaining cellular energy and redox homeostasis at cellular and organismal levels.Similar results were also obtained using ULK2 as the kinase (data not shown).
2. ULK2 (Serine/threonine-protein kinase ULK2) down-regulates the activity of [this protein] by phosphorylation at Ser63 (HLYGIAGsTNVTGDQ), Ser88 (LVMNMLKsSFATCVL).
  Evidence (PMID 27153534; Homo sapiens, HEK-293 cell; done): Here, we demonstrate that, during deprivation of amino acid and growth factors, ULK1/2 directly phosphorylate key glycolytic enzymes including hexokinase (HK), phosphofructokinase 1 (PFK1), enolase 1 (ENO1), and the gluconeogenic enzyme fructose-1,6-bisphosphatase ([this protein]).Phosphorylation of these enzymes leads to enhanced HK activity to sustain glucose uptake but reduced activity of [this protein] to block the gluconeogenic route and reduced activity of PFK1 and ENO1 to moderate drop of glucose-6-phosphate and to repartition more carbon flux to pentose phosphate pathway (PPP), maintaining cellular energy and redox homeostasis at cellular and organismal levels.Similar results were also obtained using ULK2 as the kinase (data not shown).
3. NPM1 (Nucleophosmin) represses the expression of [this protein] by transcriptional regulation.
  Evidence (PMID 30616754; Homo sapiens, pancreatic ductal adenocarcinoma cell, melanoma cell line): For instance, nucleophosmin (NPM1) and zinc-finger protein X-linked (ZFX) bind to the E-box and ZFX binding site on the [this protein] promoter, respectively, and restrain [this protein] expression to facilitate aerobic glycolysis in PDAC and melanoma
4. ZEB1 (Zinc finger E-box-binding homeobox 1) represses the expression of [this protein] by transcriptional regulation.
  Evidence (PMID 30616754; Homo sapiens, lung cancer cell line): Down-regulation of [this protein] by ZEB1-mediated repression confers to growth and invasion in lung cancer cells we confirmed DNA methylation in the promoter contributed to the decrease of [this protein] expression in lung cancer cells. We identified Zinc finger E-box-binding homeobox 1 (ZEB1) bond to [this protein] promoter to enhance DNA methylation in lung cancer cells.
5. ZFX (Zinc finger X-chromosomal protein) represses the expression of [this protein] by transcriptional regulation.
  Evidence (PMID 30616754; Homo sapiens, pancreatic ductal adenocarcinoma cell, melanoma cell line): For instance, nucleophosmin (NPM1) and zinc-finger protein X-linked (ZFX) bind to the E-box and ZFX binding site on the [this protein] promoter, respectively, and restrain [this protein] expression to facilitate aerobic glycolysis in PDAC and melanoma
6. TRIM28 (Transcription intermediary factor 1-beta) destabilizes [this protein] by ubiquitination.
  Evidence (PMID 28394358; Homo sapiens, liver cancer cell): In this study, we demonstrated that the tripartite motif-containing protein 28 (TRIM28) binds directly to and promotes [this protein] for ubiquitination and degradation. MAGE-A3 and MAGE-C2, which are known to be overexpressed in HCC, can enhance TRIM28-dependent degradation of [this protein] by forming ubiquitin ligase complexes with TRIM28.

Regulated entity: FBP1
Identifier: P09467
Protein name: Fructose-1,6-bisphosphatase 1